MNXR181997: glucose isomerase

Reaction: beta-D-glucose = beta-D-fructose
Mass and charge balanced.
Compounds:
- beta-D-glucose (MNXM1364060; chebi:15903), C6H12O6, charge 0, SMILES OC[C@H]1O[C@@H](O)[C@H](O)[C@@H](O)[C@@H]1O
- beta-D-fructose (MNXM1364098; chebi:28645), C6H12O6, charge 0, SMILES OC[C@H]1O[C@](O)(CO)[C@@H](O)[C@@H]1O
EC numbers: 5.3.1.5 (xylose isomerase)

The same reaction in each source database:
- ModelSEED rxn36732 (glucose isomerase; GLUCISOM-RXN.c.metaexp.BETA-D-FRUCTOSE): beta-D-Glucose = beta-D-Fructose
- ModelSEED rxn38119 (glucose isomerase; GLUCISOM-RXN.g.maizeexp.BETA-D-FRUCTOSE): beta-D-Glucose = beta-D-Fructose
